Pathway: adenosylcobalamin biosynthesis
Organism: Cereibacter sphaeroides (strain ATCC 17023 / DSM 158 / JCM 6121 / CCUG 31486 / LMG 2827 / NBRC 12203 / NCIMB 8253 / ATH 2.4.1.) (Rhodobacter sphaeroides)

Class: Cofactor biosynthesis

Member: Cobyric acid synthase, gene cobQ (RHOS4_24060), UniProt Q3IZR0
  Function: Catalyzes amidations at positions B, D, E, and G on adenosylcobyrinic A,C-diamide. NH(2) groups are provided by glutamine, and one molecule of ATP is hydrogenolyzed for each amidation.
  Evidence for the pathway: by sequence model
